Inhibition of ADAR-mediated RNA editing by ADARB2/ADAR3 (Human).
GO-CAM causal activity model. Organism: Homo sapiens.
Gene products: ADAR, ADARB2, HTR2C

Activities:
1. RNA sequestering activity, enabled by ADARB2 [PMID 28167531]
   input: HTR2C [PMID 10836796]
   occurs in: nucleolus [GO_REF:0000033]
   part of: negative regulation of mRNA modification [PMID 10836796]
   removes input for (-) step 2 (ADAR double-stranded RNA adenosine deaminase activity) [PMID 10836796]
2. double-stranded RNA adenosine deaminase activity, enabled by ADAR [PMID 10836796]
   input: HTR2C [PMID 10836796]
   occurs in: nucleolus [PMID 12665561]
   part of: mRNA modification [PMID 10836796]